Thiamine diphosphate biosynthesis in Rhizobium etli (strain CIAT 652)

Class: Cofactor biosynthesis

Sub-pathway: 4-methyl-5-(2-phosphoethyl)-thiazole from 5-(2-hydroxyethyl)-4-methylthiazole
Step 1 of 1: Hydroxyethylthiazole kinase, gene thiM (RHECIAT_PA0000267), UniProt B3Q1Q5, EC 2.7.1.50
  5-(2-hydroxyethyl)-4-methylthiazole + ATP = 4-methyl-5-(2-phosphooxyethyl)-thiazole + ADP + H(+) [RHEA:24212]
  Cofactors: Mg(2+)
  Function: Catalyzes the phosphorylation of the hydroxyl group of 4-methyl-5-beta-hydroxyethylthiazole (THZ).
  Evidence for the pathway: by sequence model
